FOXO1 (Homo sapiens): relations recorded in INOH
Pathway Commons derived these pairs by rule from the database's reactions. Any PMIDs belong to those reactions, and may not test the pair. Where INOH names a whole class, such as kinases, every member is listed, tested or not.

FOXO1 has its phosphorylation controlled by AKT1 [PMID 10102273, 10358075, 10358076, 11030146, 11237865, 11311120 and 94 more]; AKT2 [PMID 10102273, 10358075, 12114024, 12228231, 12857750, 15005655 and 8 more]; AKT3 [PMID 10102273, 10358075, 12114024, 12228231, 12857750, 15005655 and 8 more].
FOXO1 has its state changed by AKT1 [PMID 10102273, 10358075, 10358076, 11030146, 11237865, 11311120 and 96 more].